Automatic matches of the figure's words to Homo sapiens gene names (unchecked): FAS, BID, CASP9, CASP3, PERP, PTEN, DDIT4, PHLDA3
Automatic matches of the figure's words to Mus musculus gene names (unchecked): Fas, Bid, Casp9, Casp3, Perp, Pten, Ddit4, Phlda3

Caption: Known apoptotic targets of P53. Known apoptotic genes from the KEGG pathway database and the literature for P53. Genes in light green are annotated in KEGG. Orange dots indicate direct targets recovered by MotifMap. DDIT4 and PHLDA3 are examples of additional direct targets identified by MotifMap with FDR < 0.05 which have been reported in the literature but are not present in KEGG.
Paper: MotifMap: integrative genome-wide maps of regulatory motif sites for model species. Kenneth Daily, et al. BMC Bioinformatics. 2011;12:495-495. PMC3293935, F4
Pathway figure: Known apoptotic targets of P53
